Pathway: carnitine metabolism
Organism: Rhizobium sp

Class: Amine and polyamine metabolism

Member: L-carnitine dehydrogenase/betainyl-CoA thioesterase, gene Rs-cdh, UniProt D7UNT2, EC 1.1.1.108, 3.1.2.33
  carnitine + NAD(+) => 3-dehydrocarnitine + NADH + H(+) [RHEA:19265] PMID:20530902
  N,N,N-trimethylglycyl-CoA + H2O => glycine betaine + CoA + H(+) [RHEA:45716]
  Location: Cytoplasm
  Evidence for the pathway: curator inference
